Organism: Thermus thermophilus (strain ATCC 27634 / DSM 579 / HB8)

Sub-pathway: L-isoleucine from 2-oxobutanoate
Step 2 of 4: Ketol-acid reductoisomerase (NADP(+)), gene ilvC (TTHA1211), UniProt Q5SJ03, EC 1.1.1.86
  (2R)-2,3-dihydroxy-3-methylbutanoate + NADP(+) = (2S)-2-acetolactate + NADPH + H(+) [RHEA:22068]
  (2R,3R)-2,3-dihydroxy-3-methylpentanoate + NADP(+) = (S)-2-ethyl-2-hydroxy-3-oxobutanoate + NADPH + H(+) [RHEA:13493]
  Cofactors: Mg(2+)
  Evidence for the pathway: by sequence model
Step 3 of 4: Dihydroxy-acid dehydratase, gene ilvD (TTHA1234), UniProt Q5SIY0, EC 4.2.1.9
  (2R)-2,3-dihydroxy-3-methylbutanoate => 3-methyl-2-oxobutanoate + H2O [RHEA:24809]
  (2R,3R)-2,3-dihydroxy-3-methylpentanoate => (S)-3-methyl-2-oxopentanoate + H2O [RHEA:27694]
  Cofactors: [2Fe-2S] cluster, Mg(2+)
  Evidence for the pathway: by sequence model

Pathway: L-isoleucine biosynthesis (amino-acid biosynthesis) in Thermus thermophilus (strain ATCC 27634 / DSM 579 / HB8).
